Organism: Homo sapiens
Source: DisGeNet, disease

Members (2):
- EFEMP2, FBLN5

Category: Cutis Laxa, Autosomal Recessive, Type I